# E9Q9F1
Organism: Mus musculus

Ligands in cell-cell communication lists:
Calm1 (Calmodulin-1): listed by OmniPath ligrecextra; PMID 29429937, 12032157